A drug

Properties:
  Formula: C20H25ClN3O2. C4H5O5
  Exact mass: 507.1772
  Mol weight: 507.96

Efficacy:
  Anti-emetic, Prokinetic, Dopamine receptor antagonist

Targets:
  DRD2

Pathways of the targets:
  Neuroactive ligand-receptor interaction (hsa04080)
  Dopaminergic synapse (hsa04728)

Interactions:
  Drug interaction

Class:
  Neuropsychiatric agent
  DG01478  Dopamine antagonist
  DG01474  Dopamine D2-receptor antagonist
  Gastrointestinal agent
  DG01763  Propulsive
  DG01762  Antiemetic
  DG01783  Benzamide type antiemetic

Name of this drug: Clebopride malate (JP18)
KEGG drug D01742
Also called: Clast (TN)

Classification:
  Anatomical Therapeutic Chemical (ATC) classification > A ALIMENTARY TRACT AND METABOLISM > A03 DRUGS FOR FUNCTIONAL GASTROINTESTINAL DISORDERS > A03F PROPULSIVES > A03FA Propulsives > A03FA06 Clebopride
  Drug groups > Neuropsychiatric agent > DG01478  Dopamine antagonist > DG01474  Dopamine D2-receptor antagonist > DG00059  Clebopride
  Drug groups > Gastrointestinal agent > DG01763  Propulsive > DG00059  Clebopride
  Drug groups > Gastrointestinal agent > DG01762  Antiemetic > DG01783  Benzamide type antiemetic > DG00059  Clebopride
  Target-based classification of drugs > G Protein-coupled receptors > Rhodopsin family > Dopamine > DRD2
  Drugs listed in the Japanese Pharmacopoeia > Chemicals

Comment:
  Benzamide derivative
  ATC code: A03FA06
  Chemical structure group: DG00059

Cross-references:
  CAS: 57645-91-7
  PubChem: 7848805
  ChEBI: 31408
  LigandBox: D01742
  NIKKAJI: J300.163F
